amurensin G
organism not stated, Comparative Toxicogenomics Database, MeSH C553921

Amurensin G results in decreased activity of protein:
- SIRT1 (PMID 22245592)
